Cobalamin regulon
Salmonella typhimurium LT2, RegPrecise 3

Biological process: Cobalamin biosynthesis
Effector: Adenosylcobalamin
Regulator family: RF00174
Regulog: Cobalamin - Enterobacteriales
Regulator type: RNA regulatory element
Size: 22 genes in 2 operons
Method: comparative genomics reconstruction; positions are relative to the first gene's start codon

Regulated operons:
- cbiA-cbiB-cbiC-cbiD-cbiE-cbiT-cbiF-cbiG-cbiH-cbiJ-cbiK-cbiL-cbiM-cbiN-cbiQ-cbiO-cbiP-cobU-cobS-cobT. Element: GCCATAACGTAAACC... at -273 (score 101). Genes: cbiA (STM2035): Cobyrinic acid A,C-diamide synthase; cbiB (STM2034): Adenosylcobinamide-phosphate synthase; cbiC (STM2033): Cobalt-precorrin-8x methylmutase (EC 5.4.1.2); cbiD (STM2032): Cobalt-precorrin-6 synthase, anaerobic; cbiE (STM2031): Cobalt-precorrin-6y C5-methyltransferase (EC 2.1.1.-); cbiT (STM2030): Cobalt-precorrin-6y C15-methyltransferase [decarboxylating] (EC 2.1.1.-); cbiF (STM2029): Cobalt-precorrin-4 C11-methyltransferase (EC 2.1.1.133); cbiG (STM2028): Cobalamin biosynthesis protein CbiG; cbiH (STM2027): Cobalt-precorrin-3b C17-methyltransferase; cbiJ (STM2026): Cobalt-precorrin-6x reductase (EC 1.3.1.54); cbiK (STM2025): Sirohydrochlorin cobaltochelatase CbiK (EC 4.99.1.3); cbiL (STM2024): Cobalt-precorrin-2 C20-methyltransferase (EC 2.1.1.130); cbiM (STM2023): Substrate-specific component CbiM of cobalt ECF transporter; cbiN (STM2022): Additional substrate-specific component CbiN of cobalt ECF transporter; cbiQ (STM2021): Transmembrane component CbiQ of energizing module of cobalt ECF transporter; cbiO (STM2020): ATPase component CbiO of energizing module of cobalt ECF transporter; cbiP (STM2019): Cobyric acid synthase; cobU (STM2018): Adenosylcobinamide-phosphate guanylyltransferase (EC 2.7.7.62); cobS (STM2017): Cobalamin synthase; cobT (STM2016): Nicotinate-nucleotide--dimethylbenzimidazole phosphoribosyltransferase (EC 2.4.2.21).
- btuB-murI. Element: GGTAGCATCCGTGGG... at -258 (score 81). Genes: btuB (STM4130): Outer membrane vitamin B12 receptor BtuB; murI (STM4131): Glutamate racemase (EC 5.1.1.3).
